EC 1.1.1.62: 17beta-estradiol 17-dehydrogenase (BRENDA) (part 6 of 9)
Reaction: 17beta-estradiol + NAD(P)+ = estrone + NAD(P)H + H+

Messinger, J.; Husen, B.; Koskimies, P.; Hirvelae, L.; Kallio, L.; Saarenketo, P.; Thole, H. Estrone C15 derivatives--a new class of 17beta-hydroxysteroid dehydrogenase type 1 inhibitors (2009), Mol. Cell. Endocrinol., 301, 216-224.
Organisms: Homo sapiens
Protein: HSD17B1 (P14061)
Substrates and products: estradiol-17beta + NADP+ -> estrone + NADPH + H+
Cofactors: NADP+
Inhibitors (-): (15alpha)-3-hydroxy-N-(5-methyl-1,3-thiazol-2-yl)-17-oxoestra-1(10),2,4-triene-15-carboxamide; (15beta)-3-hydroxy-15-(3-hydroxypropyl)estra-1(10),2,4-trien-17-one; (15beta)-3-hydroxy-15-(5-hydroxypentyl)estra-1(10),2,4-trien-17-one; 3-[(15beta)-3-hydroxy-17-oxoestra-1(10),2,4-trien-15-yl]-N-(4-methyl-1,3-thiazol-2-yl)propanamide; 3-[(15beta)-3-methoxy-17-oxoestra-1(10),2,4-trien-15-yl]-N-(5-methyl-1,3-thiazol-2-yl)propanamide; 4-[(15beta)-3-hydroxy-17-oxoestra-1(10),2,4-trien-15-yl]-N-[2-(7-methyl-1H-indol-3-yl)ethyl]butanamide; 5-[(15beta)-3-methoxy-17-oxoestra-1(10),2,4-trien-15-yl]-N-(2-thiophen-2-ylethyl)pentanamide; ethyl 4-[([4-[(15alpha)-3-hydroxy-17-oxoestra-1(10),2,4-trien-15-yl]butyl]carbamoyl)amino]benzoate; N-(1,3-benzodioxol-5-ylmethyl)-5-[(15beta)-3-methoxy-17-oxoestra-1(10),2,4-trien-15-yl]pentanamide; N-(2,4-difluorobenzyl)-4-[(15beta)-3-hydroxy-17-oxoestra-1(10),2,4-trien-15-yl]butanamide; N-benzyl-4-[(15alpha)-3-hydroxy-17-oxoestra-1(10),2,4-trien-15-yl]butanamide; N-benzyl-4-[(15beta)-3-hydroxy-17-oxoestra-1(10),2,4-trien-15-yl]butanamide; N-benzyl-4-[(15beta)-3-methoxy-17-oxoestra-1(10),2,4-trien-15-yl]-N-methylbutanamide; N-cyclohexyl-3-[(15beta)-3-hydroxy-17-oxoestra-1(10),2,4-trien-15-yl]propanimidamide; N-cyclohexyl-3-[(15beta)-3-methoxy-17-oxoestra-1(10),2,4-trien-15-yl]-N-methylpropanamide; N-cyclohexyl-3-[(15beta)-3-methoxy-17-oxoestra-1(10),2,4-trien-15-yl]propanamide; N-cyclooctyl-3-[(15beta)-3-methoxy-17-oxoestra-1(10),2,4-trien-15-yl]propanamide; N-[2-(4-hydroxyphenyl)ethyl]-3-[(15beta)-3-methoxy-17-oxoestra-1(10),2,4-trien-15-yl]propanamide; N-[[(15alpha)-3-hydroxy-17-oxoestra-1(10),2,4-trien-15-yl]methyl]-N-methylthiophene-2-sulfonamide; N-[[(15alpha)-3-hydroxy-17-oxoestra-1(10),2,4-trien-15-yl]methyl]benzenesulfonamide; N-[[(15alpha)-3-hydroxy-17-oxoestra-1(10),2,4-trien-15-yl]methyl]thiophene-2-sulfonamide
Source tissue: MCF-7 cell
Cloning: expressed in Sf9 insect cells
Names used: 17beta-HSD1; 17beta-hydroxysteroid dehydrogenase type 1

Karkola, S.; Alho-Richmond, S.; Wahala, K. Pharmacophore modelling of 17beta-HSD1 enzyme based on active inhibitors and enzyme structure (2009), Mol. Cell. Endocrinol., 301, 225-228.
Organisms: Homo sapiens
Protein: HSD17B1 (P14061)
Substrates and products: estradiol-17beta + NADP+ -> estrone + NADPH + H+
Inhibitors (-): (1Z)-N'-[[(3,5-dimethylisoxazol-4-yl)carbonyl]oxy]-2-[4-(1,2,3-thiadiazol-4-yl)phenyl]ethanimidamide; 1-(4-fluorophenyl)-3-[4-(1,2,3-thiadiazol-4-yl)benzyl]urea; 1-[(3-hydroxyphenyl)sulfanyl]-5-oxo-4,5,7,8,9,10,11,13-octahydro-3H-indeno[2',1':4,5]pyrimido[1,2-a]azepine-2-carbaldehyde; 3-[(4-chlorophenyl)sulfanyl]-6-(2,4-dimethyl-1H-pyrrol-1-yl)pyridazine; 4-methyl-3-(trifluoromethyl)-5-[[4-(trifluoromethyl)benzyl]sulfanyl]-4H-1,2,4-triazole; 4-methyl-5-[6-(2,2,2-trifluoroethoxy)pyridin-3-yl]-4H-1,2,4-triazole-3-thiol; 4-methyl-N-[4-[4-(trifluoromethyl)-1H-pyrazol-1-yl]phenyl]benzenesulfonamide; 6-[(1,3-benzothiazol-2-ylsulfanyl)methyl]-4-butoxy-2-(trifluoromethyl)quinoline; 6-[4-(trifluoromethyl)phenoxy]pyridin-3-amine; N'-[(2,4-difluorophenyl)sulfonyl]-2-pyridin-3-yl-4,5-dihydro-1,3-thiazole-4-carbohydrazide; N-(2,3-dihydro-1,4-benzodioxin-6-yl)-4-methyl-1,2,3-thiadiazole-5-carboxamide; S-(4-fluorophenyl) 2-methyl-4-(trifluoromethyl)benzenecarbothioate; [4-[4-(2-methoxyphenyl)piperidin-1-yl]-3-nitrophenyl]methanol
Names used: 17beta-HSD1; 17beta-hydroxysteroid dehydrogenase type 1

Brozic, P.; Kocbek, P.; Sova, M.; Kristl, J.; Martens, S.; Adamski, J.; Gobec, S.; Lanisnik Rizner, T. Flavonoids and cinnamic acid derivatives as inhibitors of 17beta-hydroxysteroid dehydrogenase type 1 (2009), Mol. Cell. Endocrinol., 301, 229-234.
Organisms: Homo sapiens
Protein: HSD17B1 (P14061)
Substrates and products: estradiol-17beta + NADP+ <=> estrone + NADPH + H+
Cofactors: NADP+
Inhibitors (-): (2Z,2'E)-N,N'-1H-1,5-benzodiazepine-2,4-diylbis(3-phenylprop-2-enamide) (30% inhibition at 0.006 mM); 2-(1,3-dioxo-1,3-dihydro-2H-isoindol-2-yl)ethyl (2E)-3-(3,4,5-trimethoxyphenyl)prop-2-enoate (44% inhibition at 0.006 mM); 2-nitrophenyl (2E)-3-phenylprop-2-enoate (45% inhibition at 0.006 mM); 3,4,5-trimethoxycinnamic acid; 3-(trifluoromethyl)-cinnamic acid; 3-phenoxybenzyl (2E)-3-(1,3-benzodioxol-5-yl)prop-2-enoate (14% inhibition at 0.006 mM); 3-phenoxybenzyl (2E)-3-phenylprop-2-enoate (13% inhibition at 0.006 mM); 4'-cyanophenyl 3,4-methylenedioxycinnamate; 4-(octanoylamino)phenyl (2E)-3-phenylprop-2-enoate (15% inhibition at 0.006 mM); 4-cyanophenyl (2E)-3-(1,3-benzodioxol-5-yl)prop-2-enoate (76% inhibition at 0.006 mM); 6-hydroxyflavone (53.3% inhibition at 0.006 mM); 7,4'-Dihydroxyflavone (more than 90% inhibition at 0.006 mM); baicalein (i.e. 5,6,7-trihydroxyflavone, 61% inhibition at 0.006 mM); benzyl (2E)-3-(3,4,5-trimethoxyphenyl)prop-2-enoate (60% inhibition at 0.006 mM); benzyl (2E)-3-phenylprop-2-enoate (35% inhibition at 0.006 mM); chrysoeriol (i.e. 4',5,7-trihydroxy-3'-methoxyflavone, 82% inhibition at 0.006 mM); Cinnamic acid; coumarin-3-carboxylic acid; cyclohexyl (2E)-3-phenylprop-2-enoate (25% inhibition at 0.006 mM); diosmetin (i.e. 3',5,7-trihydroxy-4'-methoxyflavone, more than 90% inhibition at 0.006 mM); eupatorin (37% inhibition at 0.006 mM); fisetin (72% inhibition at 0.006 mM); genkwanin (3',5-dihydroxy-7-methoxyflavone, 81% inhibition at 0.006 mM); m-coumaric acid; myricetin (i.e. 3,3',4',5',5,7-hexahydroxyflavone, 52% inhibition at 0.006 mM); naphthalen-2-yl (2E)-3-(3,4,5-trimethoxyphenyl)prop-2-enoate (56% inhibition at 0.006 mM); p-aminocinnamic acid; p-carboxycinnamic acid; p-nitro-cinnamic acid; phenyl (2E)-3-(3,4,5-trimethoxyphenyl)prop-2-enoate (35% inhibition at 0.006 mM); scutellarein (i.e. 4',5,6,7-tetrahydroxyflavone, 88% inhibition at 0.006 mM)
Source tissue: T-47D cell
Cloning: expressed in Escherichia coli BL21-CodonPlus (DE3)-RIL cells
Names used: 17beta-HSD1; 17beta-hydroxysteroid dehydrogenase type 1

Nashev, L.G.; Schuster, D.; Laggner, C.; Sodha, S.; Langer, T.; Wolber, G.; Odermatt, A. The UV-filter benzophenone-1 inhibits 17beta-hydroxysteroid dehydrogenase type 3: Virtual screening as a strategy to identify potential endocrine disrupting chemicals (2010), Biochem. Pharmacol., 79, 1189-1199.
Organisms: Homo sapiens
Substrates and products: estradiol + NADP+ -> estrone + NADPH + H+; estrone + NADPH + H+ -> estradiol + NADP+
Inhibitors (-): (2,4-dihydroxyphenyl)-phenylmethanone; 2,2',4,4'-tetrahydroxybenzophenone; 3-benzylidene camphor; 4-methylbenzylidene camphor
Temperature optimum: 37 assay at
Cloning: expressed in HEK-293 cells by transient transfection
Names used: 17beta-HSD1; 17beta-HSD2; 17beta-hydroxysteroid dehydrogenase type 1; 17beta-hydroxysteroid dehydrogenase type 2
pH Optimum: 7.4 assay at
IC50 (mM): value higher than 0.02, pH 7.4, 37°C Homo sapiens (2,4-dihydroxyphenyl)-phenylmethanone value higher than 0.065, pH 7.4, 37°C Homo sapiens (2,4-dihydroxyphenyl)-phenylmethanone 0.0059 pH 7.4, 37°C Homo sapiens 4-methylbenzylidene camphor 0.006 pH 7.4, 37°C Homo sapiens 3-benzylidene camphor 0.0103 pH 7.4, 37°C Homo sapiens 2,2',4,4'-tetrahydroxybenzophenone 0.042 pH 7.4, 37°C Homo sapiens 2,2',4,4'-tetrahydroxybenzophenone 0.07 pH 7.4, 37°C Homo sapiens 4-methylbenzylidene camphor 0.072 pH 7.4, 37°C Homo sapiens 3-benzylidene camphor

Oster, A.; Klein, T.; Werth, R.; Kruchten, P.; Bey, E.; Negri, M.; Marchais-Oberwinkler, S.; Frotscher, M.; Hartmann, R.W. Novel estrone mimetics with high 17beta-HSD1 inhibitory activity (2010), Bioorg. Med. Chem., 18, 3494-3505.
Organisms: Homo sapiens
Protein: HSD17B1 (P14061)
Substrates and products: estradiol + NAD+ -> estrone + NADH + H+; estrone + NADH + H+ -> estradiol + NAD+
Inhibitors (-): 1-[5-(3'-hydroxybiphenyl-3-yl)-2-thienyl]ethanone (0.001 mM, 10 min, 22% inhibition; 0.001 mM, 10 min, 23% inhibition); 1-[5-(3'-Hydroxybiphenyl-4-yl)-2-thienyl]ethanone (0.001 mM, 10 min, 10% inhibition; 0.001 mM, 10 min, 38% inhibition); 3'-(1-benzothien-2-yl)biphenyl-3-ol (0.001 mM, 10 min, 39% inhibition; 0.001 mM, 10 min, 49% inhibition); 3'-(2-thienyl)biphenyl-3-ol (0.001 mM, 10 min, 40% inhibition; 0.001 mM, 10 min, 48% inhibition); 3'-(5-chloro-2-thienyl)biphenyl-3-ol (0.001 mM, 10 min, 31% inhibition; 0.001 mM, 10 min, 71% inhibition); 3'-(5-methyl-2-thienyl)biphenyl-3-ol (0.001 mM, 10 min, 32% inhibition; 0.001 mM, 10 min, 36% inhibition); 3-[2-(2-thienyl)pyridin-4-yl]phenol (0.001 mM, 10 min, 33% inhibition; 0.001 mM, 10 min, 62% inhibition); 3-[2-(5-chloro-2-thienyl)pyridin-4-yl]phenol (0.001 mM, 10 min, 39% inhibition; 0.001 mM, 10 min, 63% inhibition); 3-[4-(5-chloro-2-thienyl)pyridin-2-yl]phenol (0.001 mM, 10 min, 25% inhibition; 0.001 mM, 10 min, 61% inhibition); 3-[5-(5-chloro-2-thienyl)pyridin-3-yl]phenol (0.001 mM, 10 min, 40% inhibition; 0.001 mM, 10 min, 46% inhibition); 3-[6-(5-chloro-2-thienyl)pyridin-2-yl]phenol (0.001 mM, 10 min, 21% inhibition; 0.001 mM, 10 min, 40% inhibition); 4'-(2-thienyl)biphenyl-3-ol (0.001 mM, 10 min, 22% inhibition; 0.001 mM, 10 min, 36% inhibition); 4'-(3-furyl)biphenyl-3-ol (0.001 mM, 10 min, 17% inhibition); 4'-(3-thienyl)biphenyl-3-ol (0.001 mM, 10 min, 36% inhibition; 0.001 mM, 10 min, 41% inhibition); 4'-(5-chloro-2-thienyl)biphenyl-3-ol (0.001 mM, 10 min, 48% inhibition); 4'-(6-methoxypyridin-3-yl)biphenyl-3-ol (0.001 mM, 10 min, 35% inhibition; 0.001 mM, 10 min, 58% inhibition)
IC50: 0.00047 mM for 3-[2-(5-chloro-2-thienyl)pyridin-4-yl]phenol (37°C, pH not specified in the publication); 0.00056 mM for 3'-(5-chloro-2-thienyl)biphenyl-3-ol (37°C, pH not specified in the publication); 0.00069 mM for 4'-(6-methoxypyridin-3-yl)biphenyl-3-ol (37°C, pH not specified in the publication); 0.00085 mM for 3-[4-(5-chloro-2-thienyl)pyridin-2-yl]phenol (37°C, pH not specified in the publication); 0.00102 mM for 4'-(5-chloro-2-thienyl)biphenyl-3-ol (37°C, pH not specified in the publication); 0.00137 mM for 3'-(1-benzothien-2-yl)biphenyl-3-ol (37°C, pH not specified in the publication); 0.00139 mM for 3-[6-(5-chloro-2-thienyl)pyridin-2-yl]phenol (37°C, pH not specified in the publication); 0.00194 mM for 3'-(1-benzothien-2-yl)biphenyl-3-ol (37°C, pH not specified in the publication); 0.00237 mM for 3'-(5-chloro-2-thienyl)biphenyl-3-ol (37°C, pH not specified in the publication); 0.00238 mM for 3-[2-(5-chloro-2-thienyl)pyridin-4-yl]phenol (37°C, pH not specified in the publication); 0.00297 mM for 4'-(6-methoxypyridin-3-yl)biphenyl-3-ol (37°C, pH not specified in the publication); 0.00364 mM for 3-[4-(5-chloro-2-thienyl)pyridin-2-yl]phenol (37°C, pH not specified in the publication); 0.00711 mM for 3-[6-(5-chloro-2-thienyl)pyridin-2-yl]phenol (37°C, pH not specified in the publication); 0.01 mM for 4'-(5-chloro-2-thienyl)biphenyl-3-ol (value higher than 0.01, 37°C, pH not specified in the publication)
Temperature optimum: 37 °C (assay at)
Names used: 17beta-HSD1; 17beta-HSD2

London, S.E.; Itoh, Y.; Lance, V.A.; Wise, P.M.; Ekanayake, P.S.; Oyama, R.K.; Arnold, A.P.; Schlinger, B.A. Neural expression and post-transcriptional dosage compensation of the steroid metabolic enzyme 17beta-HSD type 4 (2010), BMC Neurosci., 11, 47.
Organisms: Taeniopygia guttata
Substrates and products: estradiol + NAD+ -> estrone + NADH + H+
Specific activity: HSD17B4 activity does not show a sex difference
Expression: up-regulated (HSD17B4 mRNA expression levels are higher in males compared to females)
Source tissue: brain (HSD17B4 mRNA and activity are detectable in the early developing and adult brain); gonad
Temperature optimum: 41 °C (assay at)
Cloning: HSD17B4 gene is located on the Z sex chromosome
Names used: 17beta-HSD type 4; HSD17B4

Chanplakorn, N.; Chanplakorn, P.; Suzuki, T.; Ono, K.; Chan, M.; Miki, Y.; Saji, S.; Ueno, T.; Toi, M.; Sasano, H. Increased estrogen sulfatase (STS) and 17ßhydroxysteroid dehydrogenase type l(17ß-HSD1) following neoadjuvant aromatase inhibitor therapy in breast cancer patients (2010), Breast Cancer Res. Treat., 120, 639-648.
Organisms: Homo sapiens
Expression: significant increment of 17beta HSD1 immunoreactivity is found in breast cancer patients treated with aromatase inhibitor exemestane (up-regulated)
Source tissue: breast cancer cell
Names used: 17beta HSD1; 17beta-hydroxysteroid dehydrogenase type 1

Hong, Y.; Chen, S. Aromatase, estrone sulfatase, and 17beta-hydroxysteroid dehydrogenase: Structure-function studies and inhibitor development (2011), Mol. Cell. Endocrinol., 340, 120-126.
Organisms: Homo sapiens
Substrates and products: estrone + NADPH + H+ -> estradiol-17beta + NADP+; testosterone + NADP+ -> 4-androstene-3,17-dione + NADPH + H+
Inhibitors (-): 3-([(16beta,17beta)-3,17-dihydroxyestra-1(10),2,4-trien-16-yl]methyl)benzamide; 9-(5-O-(9-[(16alpha,17alpha)-3,17-dihydroxyestra-1(10),2,4-trien-16-yl]nonanoyl)-alpha-L-arabinofuranosyl)-9H-purin-6-amine (shows key interactions with two different enzyme-binding sites, namely the substrate- and the cofactor-binding sites)
Ki: 0.0000009 mM for 3-([(16beta,17beta)-3,17-dihydroxyestra-1(10),2,4-trien-16-yl]methyl)benzamide (pH and temperature not specified in the publication)
IC50: 0.000042 mM for 3-([(16beta,17beta)-3,17-dihydroxyestra-1(10),2,4-trien-16-yl]methyl)benzamide (pH and temperature not specified in the publication)
Function: physiological function (enzyme involved in maintaining high estradiol levels in breast tumors of postmenopausal women. In certain breast cancer patients, intratumoral estradiol is produced by the 17beta-HSD1-mediated reduction of estrone produced by aromatase. A high level of 17-beta-HSD1 correlates with an increased risk of developing a late relapse of breast cancer in ER-positive breast cancer patients)
Expression: up-regulated (higher expression of 17beta-HSD1 mRNA is demonstrated in almost 50% of breast cancer tissues. Expression and activity of 17beta-HSD1 are significantly higher in breast cancer than in normal breast tissue)
Source tissue: breast; breast cancer cell
Crystal structure: crystal structure of 17beta-HSD1 complexed with testosterone or estradiol are shown. Both testosterone and estradiol bind in the narrow hydrophobic tunnel of 17beta-HSD1 with a high degree of complementarity. Testosterone is bound in an alternative orientation to 17beta-HSD1 compared with estradiol. Residue L149 plays an important role in the discrimination between C19 androgen and C18 estrogen
Names used: 17beta-HSD1

Negri, M.; Recanatini, M.; Hartmann, R.W. Insights in 17beta-HSD1 enzyme kinetics and ligand binding by dynamic motion investigation (2010), PLoS ONE, 5, e12026.
Organisms: Homo sapiens
Protein: HSD17B1 (P14061)
Reaction and mechanism: 17beta-estradiol + NAD(P)+ = estrone + NAD(P)H + H+ (a structural analysis of available crystal structures is performed and representative conformations are assigned to each step of the putative kinetic mechanism. An essential role played by the backbone and side chain motions, especially of the betaFalphaG-loop, in cofactor and substrate binding is disclosed. A selected-fit mechanism is suggested for 17beta-HSD1, where ligand-binding induces concerted motions of the FG-segment and the C-terminal part guide the enzyme along its preferred catalytic pathway)
Substrates and products: estrone + NADPH + H+ -> estradiol + NADP+
Cofactors: NADPH
Subunits: homodimer (crystal structure)
Names used: 17beta-HSD1

Starcevic, S.; Brozic, P.; Turk, S.; Cesar, J.; Lanisnik Rizner, T.; Gobec, S. Synthesis and biological evaluation of (6- and 7-Phenyl) coumarin derivatives as selective nonsteroidal inhibitors of 17beta-hydroxysteroid dehydrogenase type 1 (2011), J. Med. Chem., 54, 248-261.
Organisms: Homo sapiens
Protein: HSD17B1 (P14061)
Inhibitors (-): 3-acetyl-2-oxo-2H-chromen-7-yl trifluoromethanesulfonate (IC50 value of 360 nM against recombinant enzyme in bacterial homogenate); 3-acetyl-7-(4-hydroxyphenyl)-2H-chromen-2-one (IC50 value of 270 nM against recombinant enzyme in bacterial homogenate, and high selectivity for isoform 17beta-HSD1 over 17beta-HSD2 and against the alpha and beta estrogen receptors)
Cloning: erxpression in Escherichia coli
Names used: 17beta-hydroxysteroid dehydrogenase type 1

Beranic, N.; Rizner, T.L. Effects of progestins on local estradiol biosynthesis and action in the Z-12 endometriotic epithelial cell line (2012), J. Steroid Biochem. Mol. Biol., 132, 303-310.
Organisms: Homo sapiens
Protein: HSD17B1 (P14061), HSD17B2 (P37059) (HSD17B1 (P14061): isoform HSD17B1; HSD17B2 (P37059): isoform HSD17B2)
Expression: down-regulated (application of medroxyprogestrone acetate, dydrogesterone and dienogest significantly decreases isoforms HSD17B1 and CYP19A1 expression and significantly increases isoform HSD17B2 expression. Dydrogesterone and dienogest also significantly suppress estrogen receptors ESR1 and ESR2 transcription, whereas medroxyprogestrone acetate and dydrogesterone significantly reduce mRNA levels of G protein-coupled estrogen receptor 1. Results thus suggest that in peritoneal endometriosis the beneficial effects of these progestins can be explained by lower HSD17B1 and higher HSD17B2 mRNA and protein levels, which lead to reduced local estradiol biosynthesis)
Source tissue: Z-12 cell (endometriotic epithelial cell line)
Application: medicine (application of medroxyprogestrone acetate, dydrogesterone and dienogest significantly decreases isoforms HSD17B1 and CYP19A1 expression and significantly increases isoform HSD17B2 expression. Dydrogesterone and dienogest also significantly suppress estrogen receptors ESR1 and ESR2 transcription, whereas medroxyprogestrone acetate and dydrogesterone significantly reduce mRNA levels of G protein-coupled estrogen receptor 1. Results thus suggest that in peritoneal endometriosis the beneficial effects of these progestins can be explained by lower HSD17B1 and higher HSD17B2 mRNA and protein levels, which lead to reduced local estradiol biosynthesis)
Names used: HSD17B1; HSD17B2

Lima, D.; MacHado, A.; Reis-Henriques, M.; Rocha, E.; Santos, M.; Castro, L. Cloning and expression analysis of the 17beta hydroxysteroid dehydrogenase type 12 (HSD17B12) in the neogastropod Nucella lapillus (2013), J. Steroid Biochem. Mol. Biol., 134, 8-14.
Organisms: Nucella lapillus
Protein: K7S9E9
Substrates and products: 17beta-estradiol + NAD(P)+ -> estrone + NAD(P)H + H+
Cofactors: NAD+; NADH; NADP+; NADPH
Function: evolution (HSD17B12 is a member of the hydroxysteroid dehydrogenase superfamily, a multifunctional group of enzymes involved in the metabolism of steroids, retinoids, bile and fatty acids); physiological function (that in mollusks, as in mammals, this enzyme is likely to be involved in lipid metabolism)
Expression: down-regulated (exposure to tributyltin chloride at 100 ng Sn2+/l causes a decrease in mRNA levels in digestive gland, after one and two months, while no effect is observed in gonads)
Source tissue: digestive gland; digestive gland (ubiquitously expressed in all tissues analyzed, with higher levels in organs with high metabolic rates, such as kidney and digestive gland); kidney; kidney (ubiquitously expressed in all tissues analyzed, with higher levels in organs with high metabolic rates, such as kidney and digestive gland); ubiquitously expressed in all tissues analyzed, with higher levels in organs with high metabolic rates, such as kidney and digestive gland; NlHsd17b12 is ubiquitously expressed in all tissues analyzed, with higher levels in organs with high metabolic rates, such as kidney and digestive gland, a pattern consistent with an involvement in lipid metabolism, detailed tissue distribution through quantitative PCR
Names used: 17-beta-hydroxysteroid dehydrogenase type 12; HSD17B12; NlHsd17b12

Wang, C.L.; Ying, S.J.; Wang, Z.Y.; Xing, H.J.; Wang, L.Z.; He, D.Y.; Xiao, S.H.; Wang, F. Molecular cloning and expression of 17beta-hydroxysteroid dehydrogenase type 2 gene in Hu sheep (2013), Mol. Biol. Rep., 40, 1073-1080.
Organisms: Ovis aries
Source tissue: gastrointestinal tract (high expression); liver (high expression); weak expression in the tissues examined, except for gastrointestinal tract and liver. No expression in lung
Subunits: x * 42715, calculated
Molecular weight: 42715 Da (x * 42715, calculated)
pI: 8.5 (calculated)
Names used: 17-beta-HSD 2; 17-beta-hydroxysteroid dehydrogenase type 2

Spadaro, A.; Negri, M.; Marchais-Oberwinkler, S.; Bey, E.; Frotscher, M. Hydroxybenzothiazoles as new nonsteroidal inhibitors of 17beta-hydroxysteroid dehydrogenase type 1 (17beta-HSD1) (2012), PLoS ONE, 7, e29252.
Organisms: Homo sapiens
Protein: HSD17B1 (P14061)
Inhibitors (-): (6-hydroxy-1,3-benzothiazol-2-yl)(3-hydroxyphenyl)methanone (modeling of binding to crystal structure shows five hydrogen bond interactions and a cation-pi-interaction); 3-hydroxy-N-(6-hydroxy-1,3-benzothiazol-2-yl)benzamide (modeling of binding to crystal structure shows five hydrogen bond interactions and a cation-pi-interaction)
IC50: 0.000044 mM for (6-hydroxy-1,3-benzothiazol-2-yl)(3-hydroxyphenyl)methanone (pH not specified in the publication, temperature not specified in the publication); 0.000243 mM for 3-hydroxy-N-(6-hydroxy-1,3-benzothiazol-2-yl)benzamide (pH not specified in the publication, temperature not specified in the publication)
Localisation: cytosol
Source tissue: placenta
Crystal structure: in complex with ligands estradiol, equiline, 5-alpha-dihydrotestosterone, O5'-[9-(3,17beta-dihydroxy-1,3,5(10)-estratrien-16beta-yl)nonanoyl]adenosine and 3-[[(16beta,17beta)-3,17-dihydroxyestra-1,3,5(10)trien-16-yl]methyl]benzamide. Construction of pharmacophore model
Names used: 17beta-HSD1

Zhang, C.; Chen, J.; Yin, D.; Lin, S. The contribution of 17beta-hydroxysteroid dehydrogenase type 1 to the estradiol-estrone ratio in estrogen-sensitive breast cancer cells (2012), PLoS ONE, 7, e29835.
Organisms: Homo sapiens
Protein: HSD17B1 (P14061), HSD17B2 (P37059) (HSD17B1 (P14061): isoform HSD17B1; HSD17B2 (P37059): isoform HSD17B2)
Application: medicine (17beta-hydroxysteroid dehydrogenase type 2 is mainly involved in the conversion of estradiol into estrone. Their ratio is decreased from 9/1 to 7/3 after over-expression of 17beta-hydroxysteroid dehydrogenase type 2 in MCF-7 cells already over-expressing 17beta-hydroxysteroid dehydrogenase type 1. The ratio is further decreased by the addition of the oxidative cofactor, NAD, to the cell culture to facilitate the estradiol to estrone conversion catalyzed by 17beta-hydroxysteroid dehydrogenase type 2); medicine (twenty four hours after addition of different concentrations of estrone and estradiol, the ratio stabilizes to around 9/1 in breast cancer cell lines with high expression of 17beta-hydroxysteroid dehydrogenase type 1, such as T47D, BT 20, and JEG 3 cells, whereas it approaches 1/5 in cells with low expression of 17beta-hydroxysteroid dehydrogenase type 1, such as MCF-7 cells. The estradiol/estrone concentration ratio is modified to 9/1 in MCF-7 and HEK-293 cells over-expressing 17beta-hydroxysteroid dehydrogenase type 1. In T47D and BT 20 cells , this ratio is decreased from 9/1 to nearly 1/5 after 17beta-hydroxysteroid dehydrogenase type 1 knockdown by specific siRNAs)

Sivik, T.; Gunnarsson, C.; Fornander, T.; Nordenskjoeld, B.; Skoog, L.; Stal, O.; Jansson, A. 17beta-Hydroxysteroid dehydrogenase type 14 is a predictive marker for tamoxifen response in oestrogen receptor positive breast cancer (2012), PLoS ONE, 7, e40568.
Organisms: Homo sapiens
Protein: HSD17B14 (Q9BPX1)
Source tissue: breast cancer cell
Application: medicine Patients with oestrogen positive tumours with high isoform 17betaHSD14 expression have fewer local recurrences when treated with tamoxifen compared to patients with lower tumoural 17betaHSD14 expression, for whom tamoxifen does not reduce the number of local recurrences. No prognostic importance of 17betaHSD14 is seen for systemically untreated patients
Names used: 17betaHSD14

Muthusamy, S.; Andersson, S.; Kim, H.J.; Butler, R.; Waage, L.; Bergerheim, U.; Gustafsson, J.A. Estrogen receptor beta and 17beta-hydroxysteroid dehydrogenase type 6, a growth regulatory pathway that is lost in prostate cancer (2011), Proc. Natl. Acad. Sci. USA, 108, 20090-20094.
Organisms: Homo sapiens
Protein: HSD17B6 (O14756) (isoform 17betaHSD6)
Substrates and products: 5alpha-dihydrotestosterone + NADPH + H+ -> 5alpha-androstane-3beta,17beta-diol + 5alpha-androstane-3,17-dione + NADP+
Function: physiological function (17beta-hydroxysteroid dehydrogenase type 6 converts the androgen 5alpha-dihydrotestosterone to the estrogen 5alpha-androstane-3beta,17beta-diol, and this leads to activation of the estrogen receptor beta reporter. This conversion of dihydrotestosterone occurs at concentrations that are in the physiological range of this hormone in the prostate)
Source tissue: in prostate cancers of Gleason grade higher than 3, both estrogen receptor beta and isoform 17betaHSD6 are undetectable; prostate (expressed in estrogen receptor beta-positive epithelial cells of the human prostate)
Application: medicine (isoform 17betaHSD6 is expressed in estrogen receptor beta-positive epithelial cells of the human prostate. In prostate cancers of Gleason grade higher than 3, both estrogen receptor beta and isoform 17betaHSD6 are undetectable)
Names used: 17beta-hydroxysteroid dehydrogenase type 6; 17betaHSD6

Strugala, A.J.; Jagodzinski, P.P. Conversion of estrone to 17 beta-estradiol in Jurkat acute T cell leukemia Hut-78 T- and Raji B lymphoma cell lines in vitro (2013), Biomed. Pharmacother., 67, 299-303.
Organisms: Homo sapiens
Protein: HSD17B1 (P14061)
Natural substrates and products: 17beta-estradiol + NAD(P)+ <=> estrone + NAD(P)H + H+
Cofactors: NAD+; NADH; NADP+; NADPH
Function: physiological function (endogenous production of 17beta-estradiol in hematological malignant cells might also contribute to immunohormonal imbalance in patients with these disorders. Human T and B lymphocytes are positive for ERa, ERb and GPR30 receptors. Using putative membrane receptors, estrogens are able to modulate cytokine profiles in T cells and the control of B-cell maturation and selection. In particular, estrogens are able to inhibit T cell proliferation, interleukin-2 (IL-2) biosynthesis, and increase B-cell proliferation and antibody production. 17beta-Estradiol is able to upregulate cyclic AMP response element modulator alpha leading to reduced IL-2 gene expression in human T lymphocytes. HSD17B1 may play a crucial role in the development of estrogen-dependent diseases)
Expression: up-regulated (elevated levels of 17beta-estradiol occur in male patients with chronic lymphocytic leukemia)
Source tissue: HUT-78 cell (a T-lymphoma cell line); JURKAT cell (Jurkat acute T cell leukemia cell line); RAJI cell (a B-lymphoma cell line); T-47D cell
Cloning: reverse transcription and real-time quantitative PCR expression analysis
Names used: HSD17B1

Tomaszycki, M.L.; Dzubur, E. 17beta-Hydroxysteroid dehydrogenase type IV, a Z-linked gene, is higher in females than in males in visual and auditory regions of developing zebra finches (2013), Brain Res., 1520, 95-106.
Organisms: Taeniopygia guttata
Protein: HSD17B4 (H0YSD6)
Natural substrates and products: 17beta-estradiol + NAD(P)+ <=> estrone + NAD(P)H + H+
Cofactors: NAD+; NADH; NADP+; NADPH
Function: physiological function (17beta-hydroxysteroiddehydrogenasetype IV (HSD17B4),coding for a steroidogenic enzyme that converts estradiol (E2) into an inactive metabolite. HSD17B4 mRNA is expressed more in the song regions of males compared to females throughout development, suggesting that regulation of E2 is important for male-typical song development. 17beta-Estradiol treatments increase HSD17B4 mRNA in the auditory region of males, which is contraryto findings in the song system. Different behaviors may be guided by the same genes and hormones, but the exact nature of the gene-hormone relationships may differ according to brain region and behavior)
Expression: up-regulated (17beta-estradiol treatments increase HSD17B4 mRNA in the auditory region of males, which is contraryto findings in the song system)
Source tissue: brain (HSD17B4 mRNA is expressed more in the song regions of males compared to females throughout development. Females have significantly higher levels of HSD17B4 mRNA in auditory (caudomedial nidopallium) and visual (hyperpalliumapicale)regions than does males at day 25); caudolateral nidopallium (no sex differences in enzyme expression); hippocampus (no sex differences in enzyme expression); co-localization of HSD17B4 and androgen receptor mRNA
Cloning: gene HSD17B4, located on the Z-chromosome
Names used: 17beta-hydroxysteroid dehydrogenase type IV; HSD17B4

Perspicace, E.; Giorgio, A.; Carotti, A.; Marchais-Oberwinkler, S.; Hartmann, R.W. Novel N-methylsulfonamide and retro-N-methylsulfonamide derivatives as 17beta-hydroxysteroid dehydrogenase type 2 (17beta-HSD2) inhibitors with good ADME-related physicochemical parameters (2013), Eur. J. Med. Chem., 69, 201-215.
Organisms: Homo sapiens
Protein: HSD17B1 (P14061), HSD17B2 (P37059)
Natural substrates and products: 17beta-estradiol + NAD+ -> estrone + NADH + H+; estrone + NADH + H+ -> 17beta-estradiol + NAD+
Cofactors: NAD+; NADH
Inhibitors (-): (4S,5S)-5-[biphenyl-3-yl(hydroxy)methyl]-4-(2-fluorophenyl)-1-methylpyrrolidin-2-one; (4S,5S)-5-[biphenyl-4-yl(hydroxy)methyl]-4-(2-fluorophenyl)-1-methylpyrrolidin-2-one; (4S,5S)-5-[hydroxy[5-(pyridin-3-yl)thiophen-2-yl]methyl]-1-methyl-4-phenylpyrrolidin-2-one; 2'-methoxy-N-(3-methoxyphenyl)-N-methyl-[1,1'-biphenyl]-4-sulfonamide (23% inhibition at 0.001 mM); 2'-methoxy-N-methyl-N-phenyl-[1,1'-biphenyl]-4-sulfonamide (10% inhibition at 0.001 mM); 3'-hydroxy-N-(3-hydroxybenzyl)-N-methyl-[1,10-biphenyl]-4-sulfonamide (57% inhibition at 0.001 mM); 3'-hydroxy-N-(3-hydroxybenzyl)-N-methylbiphenyl-4-carboxamide; 3'-hydroxy-N-(3-hydroxyphenyl)-N-methyl-[1,10-biphenyl]-3-sulfonamide (42% inhibition at 0.001 mM; 68% inhibition at 0.001 mM); 3'-hydroxy-N-(3-hydroxyphenyl)-N-methyl-[1,10-biphenyl]-4-sulfonamide (14% inhibition at 0.001 mM; 50% inhibition at 0.001 mM); 3'-hydroxy-N-(3-hydroxyphenyl)-N-methylbiphenyl-4-carboxamide (13% inhibition at 0.001 mM); 3'-hydroxy-N-(3-methoxyphenyl)-N-methyl-[1,10-biphenyl]-4-sulfonamide (15% inhibition at 0.001 mM; 38% inhibition at 0.001 mM); 3'-methoxy-N-(2-methoxyphenyl)-N-methyl-[1,1'-biphenyl]-4-sulfonamide (10% inhibition at 0.001 mM; 17% inhibition at 0.001 mM); 3'-methoxy-N-(3-methoxybenzyl)-N-methyl-[1,10-biphenyl]-4-sulfonamide (45% inhibition at 0.001 mM); 3'-methoxy-N-(3-methoxybenzyl)-N-methylbiphenyl-4-carboxamide; 3'-methoxy-N-(3-methoxyphenyl)-N-methyl-[1,1'-biphenyl]-4-sulfonamide (10% inhibition at 0.001 mM; 27% inhibition at 0.001 mM); 3'-methoxy-N-(3-methoxyphenyl)-N-methyl-[1,10-biphenyl]-3-sulfonamide (26% inhibition at 0.001 mM); 3'-methoxy-N-(3-methoxyphenyl)-N-methylbiphenyl-4-carboxamide (35% inhibition at 0.001 mM); 3'-methoxy-N-(4-methoxyphenyl)-N-methyl-[1,1'-biphenyl]-4-sulfonamide (22% inhibition at 0.001 mM); 3-hydroxy-N-(3'-hydroxy-[1,1'-biphenyl]-3-yl)-N-methylbenzenesulfonamide (17% inhibition at 0.001 mM; 88% inhibition at 0.001 mM); 3-hydroxy-N-(3'-hydroxy-[1,1'-biphenyl]-4-yl)-N-methylbenzenesulfonamide (22% inhibition at 0.001 mM; 66% inhibition at 0.001 mM); 3-methoxy-N-(3'-methoxy-[1,1'-biphenyl]-3-yl)-N-methylbenzenesulfonamide (14% inhibition at 0.001 mM; 68% inhibition at 0.001 mM); 3-methoxy-N-(3'-methoxy-[1,10-biphenyl]-4-yl)-Nmethylbenzenesulfonamide (18% inhibition at 0.001 mM; 25% inhibition at 0.001 mM); 4'-hydroxy-N-(3-hydroxybenzyl)-N-methylbiphenyl-3-carboxamide; 4'-methoxy-N-(3-methoxybenzyl)-N-methylbiphenyl-3-carboxamide; 4'-methoxy-N-(3-methoxyphenyl)-N-methyl-[1,1'-biphenyl]-4-sulfonamide (13% inhibition at 0.001 mM); 4-fluoro-3-hydroxy-N-(3'-hydroxybiphenyl-3-yl)-N-methylbenzenesulfonamide (80% inhibition at 0.001 mM; 96% inhibition at 0.001 mM); 4-fluoro-3-methoxy-N-(3'-methoxybiphenyl-3-yl)-N-methylbenzenesulfonamide (17% inhibition at 0.001 mM); synthesis, physicochemical properties, and biological evaluation of novel N-methylsulfonamide and retro-N-methylsulfonamide derivatives as 17beta-HSD2 inhibitors showing high potency with a good selectivity toward 17beta-HSD1 (the isoenzyme responsible of the reverse reaction), and a likely good in vitro ADME profile, overview; synthesis, physicochemical properties, and biological evaluation of novel N-methylsulfonamide and retro-N-methylsulfonamide derivatives as 17beta-HSD2 (the isoenzyme responsible of the reverse reaction) inhibitors showing high potency with a good selectivity toward 17beta-HSD1, and a likely good in vitro ADME profile, overview. No inhibition by 9b, 9c, 9e, 9f, 9g, 9h, 9k, 9o, and 10a; N-(3-hydroxyphenyl)-3'-methoxy-N-methyl-[1,1'-biphenyl]-4-sulfonamide (18% inhibition at 0.001 mM); N-(3-hydroxyphenyl)-N,3'-dimethyl-[1,1'-biphenyl]-4-sulfonamide (15% inhibition at 0.001 mM; 22% inhibition at 0.001 mM); N-(3-hydroxyphenyl)-N-methyl-4-(thiophen-2-yl)benzenesulfonamide (31% inhibition at 0.001 mM); N-(3-methoxyphenyl)-N-methyl-4-(thiophen-2-yl)benzenesulfonamide (32% inhibition at 0.001 mM); N-(3-methoxyphenyl)-N-methyl-4-(thiophen-3-yl)benzenesulfonamide (23% inhibition at 0.001 mM)
Inhibitors (-): N-(4-hydroxyphenyl)-N-methyl-4-(pyridin-3-yl)benzenesulfonamide (14% inhibition at 0.001 mM; 15% inhibition at 0.001 mM)
IC50: 0.000023 mM for 4-fluoro-3-hydroxy-N-(3'-hydroxybiphenyl-3-yl)-N-methylbenzenesulfonamide (pH 7.4, 37°C); 0.00005 mM for (4S,5S)-5-[hydroxy[5-(pyridin-3-yl)thiophen-2-yl]methyl]-1-methyl-4-phenylpyrrolidin-2-one (pH 7.4, 37°C); 0.000159 mM for 3-hydroxy-N-(3'-hydroxy-[1,1'-biphenyl]-3-yl)-N-methylbenzenesulfonamide (pH 7.4, 37°C); 0.00042 mM for (4S,5S)-5-[biphenyl-3-yl(hydroxy)methyl]-4-(2-fluorophenyl)-1-methylpyrrolidin-2-one (pH 7.4, 37°C); 0.000482 mM for 4'-hydroxy-N-(3-hydroxybenzyl)-N-methylbiphenyl-3-carboxamide (pH 7.4, 37°C); 0.000494 mM for 3'-methoxy-N-(3-methoxybenzyl)-N-methylbiphenyl-4-carboxamide (pH 7.4, 37°C); 0.000511 mM for 3-hydroxy-N-(3'-hydroxy-[1,1'-biphenyl]-4-yl)-N-methylbenzenesulfonamide (pH 7.4, 37°C); 0.000517 mM for 3'-methoxy-N-(3-methoxyphenyl)-N-methylbiphenyl-4-carboxamide (pH 7.4, 37°C); 0.00054 mM for 3'-hydroxy-N-(3-hydroxyphenyl)-N-methyl-[1,10-biphenyl]-3-sulfonamide (pH 7.4, 37°C); 0.000594 mM for 3'-hydroxy-N-(3-hydroxybenzyl)-N-methylbiphenyl-4-carboxamide (pH 7.4, 37°C); 0.000934 mM for 3'-hydroxy-N-(3-hydroxybenzyl)-N-methyl-[1,10-biphenyl]-4-sulfonamide (pH 7.4, 37°C); 0.00102 mM for (4S,5S)-5-[biphenyl-4-yl(hydroxy)methyl]-4-(2-fluorophenyl)-1-methylpyrrolidin-2-one (pH 7.4, 37°C); 0.001179 mM for 3'-hydroxy-N-(3-hydroxyphenyl)-N-methyl-[1,10-biphenyl]-4-sulfonamide (pH 7.4, 37°C); 0.002031 mM for 3'-hydroxy-N-(3-hydroxyphenyl)-N-methyl-[1,10-biphenyl]-4-sulfonamide (pH 7.4, 37°C); 0.004299 mM for 3'-hydroxy-N-(3-hydroxybenzyl)-N-methyl-[1,10-biphenyl]-4-sulfonamide (pH 7.4, 37°C)
Localisation: cytosol; microsome
Source tissue: placenta
pH optimum: 7.4 (phosphate buffer, assay at)
Temperature optimum: 37 °C (assay at)
Application: medicine (inhibition of 17beta-hydroxysteroid dehydrogenase type 2 (17beta-HSD2) can help maintaining the appropriate bone mass density in osteoporosis by increasing the level of estradiol and testosterone in bone)
Names used: 17beta-HSD1; 17beta-HSD2; 17beta-hydroxysteroid dehydrogenase type 1; 17beta-hydroxysteroid dehydrogenase type 2; HSD17B1; HSD17B2